L-allysine (Homo sapiens): relations recorded in Recon X
The pairs below are inferred automatically from reactions and complexes. Any citations are for those, not for the pair itself.

L-allysine is produced from 1-piperideine-6-carboxylate [PMID 3443096, 7759508, 9763470]; L-2-aminoadipate(1-) [PMID 2160277]; L-saccharopinate(1-) [PMID 235294, 4774398, 10775527].
L-allysine is used to produce 1-piperideine-6-carboxylate [PMID 3443096, 7759508, 9763470]; L-2-aminoadipate(1-) [PMID 2160277, 15865210]; L-saccharopinate(1-) [PMID 235294, 4774398].
L-allysine reacts with L-glutamate(1-) [PMID 235294, 4774398].